Man7GlcNAc2-protein-A123B2 (cpd36113) in ModelSEED biochemistry

formula C62H103N4O47R2, charge 1; SMILES *[NH2+][C@@H](CC(=O)N[C@@H]1O[C@H](CO)[C@@H](O[C@@H]2O[C@H](CO)[C@@H](O[C@@H]3O[C@H](CO[C@H]4O[C@H](CO[C@H]5O[C@H](CO)[C@@H](O)[C@H](O)[C@@H]5O)[C@@H](O)[C@H](O[C@H]5O[C@H](CO)[C@@H](O)[C@H](O)[C@@H]5O[C@H]5O[C@H](CO)[C@@H](O)[C@H](O)[C@@H]5O)[C@@H]4O)[C@@H](O)[C@H](O[C@H]4O[C@H](CO)[C@@H](O)[C@H](O)[C@@H]4O[C@H]4O[C@H](CO)[C@@H](O)[C@H](O)[C@@H]4O)[C@@H]3O)[C@H](O)[C@H]2NC(C)=O)[C@H](O)[C@H]1NC(C)=O)C(*)=O

Synonyms: Man7GlcNAc2-[protein] (isomer 7A1,2,3B2); N(4)-(alpha-D-Man-(1->2)-alpha-D-Man-(1->3)-[alpha-D-Man-(1->2)-alpha-D-Man-(1->3)-[alpha-D-Man-(1->6)]-alpha-D-Man-(1->6)]-beta-D-Man-(1->4)-beta-D-GlcNAc-(1->4)-beta-D-GlcNAc)-L-Asn residue; a [(mannosyl)7(N-acetylglucosaminyl)2]-L-asparaginyl-[protein] (isomer 7A1,2,3B2)

MetaCyc Man7GlcNAc2-protein-A123B2; ChEBI 139497

Formed in:
- H2O + Man8-GlcNAc2-protein-A123B12 <=> beta-D-Mannose + Man7GlcNAc2-protein-A123B2 (rxn41872)
- H2O + Man8GlcNAc2-protein-A123B23 <=> beta-D-Mannose + Man7GlcNAc2-protein-A123B2 (rxn44052)
Consumed in:
- H2O + Man7GlcNAc2-protein-A123B2 <=> beta-D-Mannose + Man6-GlcNAc2-protein-A12B2 (rxn45199)